Curated chemical-gene interactions, Comparative Toxicogenomics Database
Organism: Mus musculus

The compound results in decreased expression of mRNA:
- Bad, Bax, Casp3, Cdkn1a, Cdkn1b, Trp53 (PMID 16014740)

The compound results in increased expression of mRNA:
- Ccnd2, Ccne1, E2f1 (PMID 16014740)

The compound results in increased activity of protein:
- Casp3 (PMID 18948303)

Compound: diethanolamine (MeSH C020283)
